Pantothenate and CoA biosynthesis in an organism that the file does not name
Subsystem of OptFlux repository model iCyp752, a genome-scale metabolic model of an organism that the file does not name. It holds 10 reactions and 9 genes.
The model file names no subsystems; reactions are grouped by the subsystem or pathway that their identifiers have in BiGG, VMH, KEGG or MetaCyc, so a group may be only a fragment of its pathway.

reaction | equation | compartment | EC | gene rule | PMID
rxn00003: 2-Acetolactate pyruvate-lyase (carboxylating) | CO2 + ALCTT <=> 2 Pyruvate + H+ | cytosol | 2.2.1.6 | PCC8801_4168 and PCC8801_0902 and PCC8801_2457 | -
rxn12510: ATP:pantothenate 4'-phosphotransferase | ATP + PAN => ADP + 4-phosphopantothenate | cytosol | 2.7.1.33 | PCC8801_3123 | -
rxn09177: phosphopantothenate-cysteine ligase | CTP + L-Cysteine + 4-phosphopantothenate => PPi + CMP + (R)-4'-Phosphopantothenoyl-L-cysteine | cytosol | 6.3.2.5 | PCC8801_3641 | -
rxn02341: N-[(R)-4'-Phosphopantothenoyl]-L-cysteine carboxy-lyase | H+ + (R)-4'-Phosphopantothenoyl-L-cysteine => CO2 + Phosphopantetheine | cytosol | 4.1.1.36 | PCC8801_3641 | -
rxn02175: ATP:pantetheine-4'-phosphate adenylyltransferase | H+ + ATP + Phosphopantetheine <=> PPi + Dephospho-CoA | cytosol | 2.7.7.3 | PCC8801_0611 | -
rxn00100: ATP:dephospho-CoA 3'-phosphotransferase | ATP + Dephospho-CoA => ADP + CoA | cytosol | 2.7.1.24 | PCC8801_2501 | -
rxn12512: (R)-4'-Phosphopantothenate:L-cysteine ligase | ATP + L-Cysteine + 4-phosphopantothenate => PPi + AMP + (R)-4'-Phosphopantothenoyl-L-cysteine | cytosol | 6.3.2.5 | PCC8801_3641 | -
rxn00898: 2,3-Dihydroxy-3-methylbutanoate hydro-lyase | 2,3-Dihydroxy-isovalerate => H2O + 3-Methyl-2-oxobutanoate | cytosol | 4.2.1.9 | PCC8801_3121 | -
rxn00912: 5,10-Methylenetetrahydrofolate:3-methyl-2-oxobutanoate | H2O + 5-10-Methylenetetrahydrofolate + 3-Methyl-2-oxobutanoate => Tetrahydrofolate + 2-Dehydropantoate | cytosol | 2.1.2.11 | PCC8801_4370 | -
rxn01790: (R)-Pantoate:NADP+ 2-oxidoreductase | H+ + NADPH + 2-Dehydropantoate => NADP + Pantoate | cytosol | 1.1.1.169 | - | -

Genes: PCC8801_4168, PCC8801_0902, PCC8801_2457, PCC8801_2501, PCC8801_4370, PCC8801_0611, PCC8801_3641, PCC8801_3123, PCC8801_3121